Tyrosine metabolism in Arabidopsis thaliana
Subsystem of Published model iRS1597, a genome-scale metabolic model of Arabidopsis thaliana. It holds 15 reactions and 21 genes.
The model file names no subsystems; reactions are grouped by the subsystem or pathway that their identifiers have in BiGG, VMH, KEGG or MetaCyc, so a group may be only a fragment of its pathway.

- L-Tyrosine => CO2 + Tyramine in the cytoplasm. L-tyrosine carboxy-lyase (tyramine-forming), no gene assigned.
- L-Tyrosine => NH3 + 4-Coumarate in the cytoplasm. L-tyrosine ammonia-lyase (trans-p-hydroxycinnamate-forming), no gene assigned.
- H2O + 4-Fumarylacetoacetate <=> H+ + Fumarate + Acetoacetate in the cytoplasm. 4-fumarylacetoacetate fumarylhydrolase, encoded by AT1G12050.
- 3,4-Dihydroxy-L-phenylalanine => CO2 + Dopamine in the cytoplasm. 3,4-Dihydroxy-L-phenylalanine carboxy-lyase, encoded by AAS.
- NH3 + H2O2 + 4-Hydroxyphenylacetaldehyde => H2O + Oxygen + Tyramine in the cytoplasm. Tyramine:oxygen oxidoreductase(deaminating)(flavin-containing), encoded by (AT2G42490 and AT3G43670) or AO1.
- H+ + 4-Maleylacetoacetate => Oxygen + Homogentisate in the cytoplasm. Homogentisate:oxygen 1,2-oxidoreductase (decyclizing), no gene assigned.
- NADPH + Oxygen + Homogentisate => H2O + NADP+ + CO2 + H+ + Gentisate aldehyde in the cytoplasm. R02518_c, encoded by AT4G09520.
- ATP + CoA + 4-Hydroxyphenylacetate <=> Diphosphate + AMP + H+ + 4-Hydroxyphenylacetyl-CoA in the cytoplasm. 4-Hydroxyphenylacetate:CoA ligase (AMP-forming), encoded by OPCL1.
- Glycine + 4-Hydroxyphenylacetyl-CoA => CoA + H+ + p-Hydroxyphenylacetylglycine in the cytoplasm. R04777_c, encoded by CTF7.
- CO2 + 4-Hydroxyphenylacetaldehyde => H+ + 3-(4-Hydroxyphenyl)pyruvate in the cytoplasm. 4-hydroxyphenylpyruvate carboxy-lyase, no gene assigned.
- H+ + L-Dopachrome => CO2 + 5,6-Dihydroxyindole in the cytoplasm. L-dopachrome:oxygen oxidoreductase, no gene assigned.
- S-Adenosyl-L-methionine + N-Methyltyramine => S-Adenosyl-L-homocysteine + Hordenine in the cytoplasm. R03943_c, encoded by AT1G50000 or PRMT1A or DIM1A or AT3G13180 or PRMT6 or AT3G27180 or PRMT7 or PRMT11.
- 2-Hydroxyhepta-2,4-dienedioate => 2-Oxohept-3-enedioate in the cytoplasm. R04134_c, encoded by DCI1.
- NH3 + H2O2 + 3,4-Dihydroxyphenylacetaldehyde => H2O + Oxygen + Dopamine in the cytoplasm. 4-(2-Aminoethyl)-1,2-benzenediol:oxygen, encoded by (AT2G42490 and AT3G43670) or AO1.
- NADH + H+ + 3,4-Dihydroxymandelaldehyde <=> NAD+ + 3,4-Dihydroxyphenylethyleneglycol in the cytoplasm. 3,4-Dihydroxyphenylethyleneglycol:NAD+ oxidoreductase, encoded by AT1G22430 or AT1G22440 or AT5G42250 or HOT5.

Genes: AT1G12050, AAS, AT2G42490, AT3G43670, AO1, OPCL1, AT1G50000, PRMT1A, DIM1A, AT3G13180, PRMT6, AT3G27180, PRMT7, PRMT11, DCI1, CTF7, AT1G22430, AT1G22440, AT5G42250, HOT5, AT4G09520